Caption: Pathway analysis using the differential urinary metabolites: (A) three metabolic pathways were found to be significantly affected in elderly PSD subjects; (B) the main metabolites involved in these pathways. Red and green ellipses represent the significantly increased and decreased metabolites, respectively, identified in this study.
Paper: Urinary Metabolite Signatures for Predicting Elderly Stroke Survivors with Depression. Jin Chen, et al. Neuropsychiatr Dis Treat. 2021;17:925-933. PMC8007561, F4
Pathway figure: Pathway analysis using the differential urinary metabolites: (A) three metabolic pathways were found to be significantly affected in elderly PSD subjects; (B) the main metabolites involved in these pathways
